Metallothionein 1: A New Spotlight on Inflammatory Diseases
Metallothionein 1: A New Spotlight on Inflammatory Diseases. Hanying Dai, et al. Front Immunol. 2021;12:739918. PMC8602684, F2

MT1 modulated signaling pathways. (1) MT1 impairs the phosphorylation of STAT1/3, preventing the differentiation of IL-10-producing Tr1 cells. MT1 also negatively regulates Th17 cells by inhibiting the phosphorylation of STAT3. (2) MT1 can positively modulate the NF-kB signaling pathway by the upregulation of NF-kB p50/P65 activity, contributing to tumor cell migration, invasion, and apoptosis resistance. In contrast, MT1 can also dampen tumorigenesis by negatively regulating TNF-α-induced degradation of IkBα. These biological activities may be aided by MT1-mediated free Zn2+ inhibition. (3) MT1 suppresses the PI3K/Akt signaling pathway by restraining Akt phosphorylation. (4) MT1 negatively modulates the Wnt/β-catenin pathway by limiting the nuclear translocation of β-catenin.

Automatic matches of the figure's words to Homo sapiens gene names (unchecked): STAT1, STAT3, MMP9
Automatic matches of the figure's words to Mus musculus gene names (unchecked): Stat1, Stat3, Mmp9
